BioModels BIOMD0000000240: Veening2008_DegU_Regulation

Organism: Bacillus subtilis; Octodon degus
Publication: PMID 18414485
Annotated as: GO:0035635, GO:0034301

This a model from the article:
Transient heterogeneity in extracellular protease production by Bacillus subtilis.
Veening JW, Igoshin OA, Eijlander RT, Nijland R, Hamoen LW, Kuipers OP Mol. Syst. Biol. 2008 ; Volume: 4 : 184 18414485,
Abstract:
The most sophisticated survival strategy Bacillus subtilis employs is the differentiation of a subpopulation of cells into highly resistant endospores. To examine the expression patterns of non-sporulating cells within heterogeneous populations, we used buoyant density centrifugation to separate vegetative cells from endospore-containing cells and compared the transcriptome profiles of both subpopulations. This demonstrated the differential expression of various regulons. Subsequent single-cell analyses using promoter-gfp fusions confirmed our microarray results. Surprisingly, only part of the vegetative subpopulation highly and transiently expresses genes encoding the extracellular proteases Bpr (bacillopeptidase) and AprE (subtilisin), both of which are under the control of the DegU transcriptional regulator. As these proteases and their degradation products freely diffuse within the liquid growth medium, all cells within the clonal population are expected to benefit from their activities, suggesting that B. subtilis employs cooperative or even altruistic behavior. To unravel the mechanisms by which protease production heterogeneity within the non-sporulating subpopulation is established, we performed a series of genetic experiments combined with mathematical modeling. Simulations with our model yield valuable insights into how population heterogeneity may arise by the relatively long and variable response times within the DegU autoactivating pathway.

Compartments: univ (size 1) GO:0005623

Species
- AprE: initial 0; UniProt P04189 aprE
- DegU: initial 10; UniProt P13800 degU
- DegUP: initial 0; UniProt P13800 degU
- Dim: initial 0; GO:0042803
- mAprE: initial 0; UniProt P04189 aprE
- mDegU: initial 0; UniProt P13800 degU

Reactions
1. AprEdeg (degradation): AprE => (nothing)
   rate = kdeg * AprE
   GO:0030163
2. AprEsyn (translation): (nothing) => AprE
   modifier: mAprE (raises the rate)
   rate = ksyn * mAprE * univ
   GO:0006412
3. DimerAss: 2 DegUP => Dim
   rate = ka * DegUP^2
   GO:0042803
4. DimerDis (dissociation): Dim => 2 DegUP
   rate = kd * Dim
   GO:0043241
5. degradation1 (degradation): DegU => (nothing)
   rate = kdeg * DegU * univ
   GO:0030163
6. degradation2 (degradation): DegUP => (nothing)
   rate = kdeg * DegUP * univ
   GO:0030163
7. degradation3 (degradation): Dim => (nothing)
   rate = kdeg * Dim * univ
   GO:0030163
8. degradationmRNA (degradation): mDegU => (nothing)
   rate = kdegm * mDegU
   GO:0006402
9. dephosphorylation (dephosphorylation): DegUP => DegU
   rate = kdephos * DegUP
   GO:0006470
10. mRNAAprEdeg (degradation): mAprE => (nothing)
   rate = kdegm * mAprE
   GO:0006402
11. mRNAAprEsyn (transcription): (nothing) => mAprE
   modifier: Dim (raises the rate)
   rate = Kr1 / (R + Kr1) * (Iro * (Dim * univ / Kdim + 1) / (1 + Dim * univ / Kdim + (Dim * univ)^2 / Kdim^2 + R / Kr) + Irmax * (Dim * univ)^2 / (Kdim^2 * (1 + Dim * univ / Kdim + (Dim * univ)^2 / Kdim^2 + R / Kr)))
   GO:0009299
12. phosphorylation (phosphorylation): DegU => DegUP
   rate = kphos * DegU
   GO:0006468
13. synthesisDegU (translation): (nothing) => DegU
   modifier: mDegU (raises the rate)
   rate = ksyn1 * mDegU * univ
   GO:0006412
14. synthesismRNA (transcription): (nothing) => mDegU
   modifier: Dim (raises the rate)
   rate = Io * K / (Dim * univ + K) + Imax * Dim * univ / (Dim * univ + K)
   GO:0006412

Rules and equations
- kphos = ratio * p
- kdephos = q / ratio
- DegU_Total = DegU + DegUP + 2 * Dim

Parameters
Imax = 0.048; Io = 0.004; Irmax = 0.4; Iro = 0.02; K = 7; Kdim = 12; Kr = 7; Kr1 = 7; R = 7; V = 1; ka = 0.025; kd = 0.1
kdeg = 0.0004; kdegA = 0.0001; kdegm = 0.01; ksyn = 0.04; ksyn1 = 0.04; p = 0.15; q = 0.004; ratio (kphosratiokdephos) = 0.0266667